Fbh1 (MGI:MGI:1354699)
Organism: Mus musculus
Type: Gene Ontology causal activity model

Annotated activities:
- Fbh1 has DNA translocase activity [GO_REF:0000008]
- Fbh1 acts causally upstream of or within negative regulation of chromatin binding [PMID 24108124]
- Fbh1 acts causally upstream of or within DNA catabolic process [GO_REF:0000008]
- Fbh1 acts causally upstream of or within response to intra-S DNA damage checkpoint signaling [GO_REF:0000008]
- Fbh1 acts causally upstream of or within positive regulation of intrinsic apoptotic signaling pathway in response to DNA damage [GO_REF:0000008]
- Fbh1 acts causally upstream of or within positive regulation of protein phosphorylation [GO_REF:0000008]